Organism: Acinetobacter baumannii (strain AB0057)

Sub-pathway: L-isoleucine from 2-oxobutanoate
Step 2 of 4: Ketol-acid reductoisomerase (NADP(+)), gene ilvC (AB57_0626), UniProt B7I5I9, EC 1.1.1.86
  (2R)-2,3-dihydroxy-3-methylbutanoate + NADP(+) = (2S)-2-acetolactate + NADPH + H(+) [RHEA:22068]
  (2R,3R)-2,3-dihydroxy-3-methylpentanoate + NADP(+) = (S)-2-ethyl-2-hydroxy-3-oxobutanoate + NADPH + H(+) [RHEA:13493]
  Cofactors: Mg(2+)
  Function: Involved in the biosynthesis of branched-chain amino acids (BCAA). Catalyzes an alkyl-migration followed by a ketol-acid reduction of (S)-2-acetolactate (S2AL) to yield (R)-2,3-dihydroxy-isovalerate. In the isomerase reaction, S2AL is rearranged via a Mg-dependent methyl migration to produce 3-hydroxy-3-methyl-2-ketobutyrate (HMKB). In the reductase reaction, this 2-ketoacid undergoes a metal-dependent reduction by NADPH to yield (R)-2,3-dihydroxy-isovalerate.
  Evidence for the pathway: by sequence model
Step 3 of 4: Dihydroxy-acid dehydratase, gene ilvD (AB57_3911), UniProt B7I2C2, EC 4.2.1.9
  (2R)-2,3-dihydroxy-3-methylbutanoate => 3-methyl-2-oxobutanoate + H2O [RHEA:24809]
  (2R,3R)-2,3-dihydroxy-3-methylpentanoate => (S)-3-methyl-2-oxopentanoate + H2O [RHEA:27694]
  Cofactors: [2Fe-2S] cluster, Mg(2+)
  Function: Functions in the biosynthesis of branched-chain amino acids. Catalyzes the dehydration of (2R,3R)-2,3-dihydroxy-3-methylpentanoate (2,3-dihydroxy-3-methylvalerate) into 2-oxo-3-methylpentanoate (2-oxo-3-methylvalerate) and of (2R)-2,3-dihydroxy-3-methylbutanoate (2,3-dihydroxyisovalerate) into 2-oxo-3-methylbutanoate (2-oxoisovalerate), the penultimate precursor to L-isoleucine and L-valine, respectively.
  Evidence for the pathway: by sequence model

Pathway: L-isoleucine biosynthesis (amino-acid biosynthesis) in Acinetobacter baumannii (strain AB0057).
